MNXR205232: reaction in the MetaNetX namespace

Reaction: 20-hydroxy-6-trans-leukotriene B4 (MNXM163161) + NADP(+) (MNXM5) + H2O (WATER) = 5,12-dihydroxy-6,8,10,14-eicosatetraenoic acid (MNXM37877) + O2 (MNXM735438) + NADPH (MNXM738702)
Mass and charge balanced.
Compounds:
- 20-hydroxy-6-trans-leukotriene B4 (MNXM163161; chebi:90732), C20H31O5, charge -1, SMILES O=C([O-])CCC[C@H](O)/C=C/C=C/C=C/[C@H](O)C/C=C\CCCCCO
- NADP(+) (MNXM5; chebi:58349), C21H25N7O17P3, charge -3, SMILES NC(=O)C1=CC=C[N+]([C@@H]2O[C@H](COP(=O)([O-])OP(=O)([O-])OC[C@H]3O[C@@H](N4C=NC5=C4N=CN=C5N)[C@H](OP(=O)([O-])[O-])[C@@H]3O)[C@@H](O)[C@H]2O)=C1
- H2O (WATER; mnx:WATER), H2O, charge 0, SMILES [H]O[H]
- 5,12-dihydroxy-6,8,10,14-eicosatetraenoic acid (MNXM37877; chebi:175298), C20H32O4, charge 0, SMILES CCCCC/C=C/CC(O)/C=C/C=C/C=C/C(O)CCCC(=O)O
- O2 (MNXM735438; chebi:15379), O2, charge 0, SMILES O=O
- NADPH (MNXM738702; chebi:57783), C21H26N7O17P3, charge -4, SMILES NC(=O)C1=CN([C@@H]2O[C@H](COP(=O)([O-])OP(=O)([O-])OC[C@H]3O[C@@H](N4C=NC5=C4N=CN=C5N)[C@H](OP(=O)([O-])[O-])[C@@H]3O)[C@@H](O)[C@H]2O)C=CC1

The same reaction in each source database:
- VMH HMR_0981: O2 + h + Nicotinamide adenine dinucleotide phosphate - reduced + 5,12-Dihydroxy-6,8,10,14-Eicosatetraenoic Acid => Water + Nicotinamide adenine dinucleotide phosphate + 5,12,20-TriHETE
